hsa-miR-6837-3p
Homo sapiens, miRTarBase

Content: experimentally tested microRNA to target interactions; genes are those of the organism named

Weak evidence from HITS-CLIP, PMID 19536157 (21):
B3GALNT1, MYO9B, KCTD16, ZNF260, RBM41, SEC24A, MAK16, PNKD, KLHDC4, CPAP, SUSD5, CLIC5, NKPD1, TXNL1, EED, RNF145, SYTL4, RPS9, SPOUT1, PGM2L1, ENAH

Weak evidence from HITS-CLIP, PMID 21572407 (2):
- APOL4 (apolipoprotein L4)
- DYNC2LI1 (dynein cytoplasmic 2 light intermediate chain 1)

Weak evidence from HITS-CLIP, PMID 23313552 (2):
ZNF195, ZNF682

Weak evidence from HITS-CLIP, PMID 23824327 (41):
AASDHPPT, AGO2, ANGPTL7, ANTXR1, BTD, CASP1, CCDC174, CELF1, CENPL, CEP135, CYB561A3, DGKD, DOCK4, FHL2, FOXR2, HIBADH, HRK, IL2RA, KCNJ5-AS1, KCTD12, KIF1C, LRIG2, LTF, MARCHF2, MKKS,
MRM3, PIP4P2, POLR3K, SATB2, SCN8A, SELENON, SLAMF1, STARD3NL, STOML1, TAOK1, TMEM105, ZC3H13, ZNF326, ZNF518B, ZNF550, ZNF785

Weak evidence from PAR-CLIP, PMID 20371350 (3):
LY6K, PRKD1, ZNF99

Weak evidence from PAR-CLIP, PMID 21572407 (6):
- CLTA (clathrin light chain A)
- CNOT6L (CCR4-NOT transcription complex subunit 6 like)
- EIF5A2 (eukaryotic translation initiation factor 5A2)
- NR1D2 (nuclear receptor subfamily 1 group D member 2)
- RAP1A (RAP1A, member of RAS oncogene family)
- ZNF117 (zinc finger protein 117)

Weak evidence from PAR-CLIP, PMID 22012620 (9):
GAS7, ZNF138, ACVR1C, PHF12, HOXA13, MTAP, STAMBPL1, SRD5A1, SRARP

Weak evidence from PAR-CLIP, PMID 22100165 (1):
TNFAIP3

Weak evidence from PAR-CLIP, PMID 22291592 (1):
TMEM242

Weak evidence from PAR-CLIP, PMID 23446348 (6):
DNAJA1, DSTN, OBI1, TMBIM6, ZNF257, ZNF701

Weak evidence from PAR-CLIP, PMID 23592263 (5):
TSR1, GRSF1, BCL3, HNRNPA1, MZT1

Weak evidence from PAR-CLIP, PMID 24398324 (1):
- CSNK1G1 (casein kinase 1 gamma 1)
